Organism: Synechococcus sp. (strain JA-2-3B'a(2-13)) (Cyanobacteria bacterium Yellowstone B-Prime)

Sub-pathway: L-histidine from 5-phospho-alpha-D-ribose 1-diphosphate
Step 1 of 9: ATP phosphoribosyltransferase, gene hisG (CYB_1550), UniProt Q2JL97, EC 2.4.2.17
  1-(5-phospho-beta-D-ribosyl)-ATP + diphosphate = 5-phospho-alpha-D-ribose 1-diphosphate + ATP [RHEA:18473]
  Location: Cytoplasm
  Function: Catalyzes the condensation of ATP and 5-phosphoribose 1-diphosphate to form N'-(5'-phosphoribosyl)-ATP (PR-ATP). Has a crucial role in the pathway because the rate of histidine biosynthesis seems to be controlled primarily by regulation of HisG enzymatic activity.
  Evidence for the pathway: by sequence model
Step 1 of 9: ATP phosphoribosyltransferase regulatory subunit, gene hisZ (CYB_1100), UniProt Q2JMG5
  Location: Cytoplasm
  Function: Required for the first step of histidine biosynthesis. May allow the feedback regulation of ATP phosphoribosyltransferase activity by histidine.
  Evidence for the pathway: by sequence model
Step 4 of 9: 1-(5-phosphoribosyl)-5-[(5-phosphoribosylamino)methylideneamino] imidazole-4-carboxamide isomerase, gene hisA (CYB_1964), UniProt Q2JK82, EC 5.3.1.16
  1-(5-phospho-beta-D-ribosyl)-5-[(5-phospho-beta-D-ribosylamino)methylideneamino]imidazole-4-carboxamide = 5-[(5-phospho-1-deoxy-D-ribulos-1-ylimino)methylamino]-1-(5-phospho-beta-D-ribosyl)imidazole-4-carboxamide [RHEA:15469]
  Location: Cytoplasm
  Evidence for the pathway: by sequence model
Step 5 of 9: Imidazole glycerol phosphate synthase subunit HisH, gene hisH (CYB_0889), UniProt Q2JN09, EC 4.3.2.10, 3.5.1.2
  5-[(5-phospho-1-deoxy-D-ribulos-1-ylimino)methylamino]-1-(5-phospho-beta-D-ribosyl)imidazole-4-carboxamide + L-glutamine = D-erythro-1-(imidazol-4-yl)glycerol 3-phosphate + 5-amino-1-(5-phospho-beta-D-ribosyl)imidazole-4-carboxamide + L-glutamate + H(+) [RHEA:24793]
  L-glutamine + H2O = L-glutamate + NH4(+) [RHEA:15889]
  Location: Cytoplasm
  Function: IGPS catalyzes the conversion of PRFAR and glutamine to IGP, AICAR and glutamate. The HisH subunit catalyzes the hydrolysis of glutamine to glutamate and ammonia as part of the synthesis of IGP and AICAR. The resulting ammonia molecule is channeled to the active site of HisF.
  Evidence for the pathway: by sequence model
Step 6 of 9: Imidazoleglycerol-phosphate dehydratase, gene hisB (CYB_0671), UniProt Q2JNK3, EC 4.2.1.19
  D-erythro-1-(imidazol-4-yl)glycerol 3-phosphate = 3-(imidazol-4-yl)-2-oxopropyl phosphate + H2O [RHEA:11040]
  Location: Cytoplasm
  Evidence for the pathway: by sequence model
Step 7 of 9: Histidinol-phosphate aminotransferase, gene hisC (CYB_0260), UniProt Q2JPM4, EC 2.6.1.9
  L-histidinol phosphate + 2-oxoglutarate = 3-(imidazol-4-yl)-2-oxopropyl phosphate + L-glutamate [RHEA:23744]
  Cofactors: pyridoxal 5'-phosphate
  Evidence for the pathway: by sequence model

Pathway: L-histidine biosynthesis (amino-acid biosynthesis) in Synechococcus sp. (strain JA-2-3B'a(2-13)) (Cyanobacteria bacterium Yellowstone B-Prime).
